The intratumoural microbiota in the development of cancer
The application of AI-driven and engineered intratumoral microbes in cancer therapy. Yuxuan Guo, et al. J Transl Med. 2026;24(NA). PMC12821971, F2

Role of the intratumoural microbiota in the development of cancer. Delineation of seven major mechanisms by which the initiation and progression of cancer are influenced by the intratumoural microbiota. (a) Chronic inflammation: Porphyromonas gingivalis induces PD-L1/PD-L2 receptor overexpression in oral epithelial cells, driving proinflammatory cytokine production and promoting chronic inflammation. (b) DNA damage: Escherichia coli and Bacteroides fragilis co-colonize epithelial surfaces, stimulating IL-17 production, resulting in extensive DNA damage in epithelial cells. (c) Epigenetic modification: Helicobacter pylori infection promotes aberrant DNA methylation in gastric cancer cells. (d) Immune evasion: Intratumoral fungi promote pancreatic tumor growth by upregulating IL-33 in PDAC cells, leading to recruitment and activation of TH2/ILC2 cells. (e) Metabolic regulation: F. nucleatum induces GLUT1 clustering in the plasma membrane of OSCC cells, subsequently mediating extracellular lactate accumulation. (f) Bacterial–fungal interactions: Fungi engage in dynamic interactions with their bacterial counterparts, which can upregulate D-arginine and D-ornithine levels and stimulate butyrate metabolic pathways, thereby accelerating colorectal cancer progression. (g) Activation of invasion and metastasis: F. nucleatum triggers chemokine CCL2/CCL7 secretion from macrophages, which in turn suppresses E-cadherin expression while upregulating N-cadherin levels in CRC cells. Created with https://www.BioRender.com

Automatic matches of the figure's words to Homo sapiens gene names (unchecked): IL33, HP, CDH2, CDH1, CCL2, CCL7
